Text mining of the figure suggests these Homo sapiens genes: CP, MTOR, ANGPT4, GPR171
Text mining of the figure suggests these Mus musculus genes: Cp, Mtor, Angpt4, Lao1, Tag, Gpr171

Caption: Merged network combining major signaling networks related to the metabolites differentially expressed in the Ingenuity Pathways Analysis.Note: For clarity, proteins and metabolites were merged with different geometric shapes in the relevant network in the hippocampus. Red indicates upregulation of metabolites, whereas green indicates downregulation of metabolites. Metabolites not correlated to proteins and treatment are shown as clear. Dotted lines show indirect interactions or regulations between the two parties, whereas solid lines show direct physical interactions (eg, binding) of the two parties.Abbreviation: CP, correlation of pathway.
Paper: UPLC-Q-TOF-MS profiling of the hippocampus reveals metabolite biomarkers for the impact of Dl-3-n-butylphthalide on the lipopolysaccharide-induced rat model of depression. Chunmei Geng, et al. Neuropsychiatr Dis Treat. 2019;15:1939-1950. PMC6628600, F5
Pathway figure: UPLC-Q-TOF-MS profiling of the hippocampus reveals metabolite biomarkers for the impact of Dl-3-n-butylphthalide on the lipopolysaccharide-induced rat model of depression
